Data on one enzyme class from the literature (BRENDA) (part 8 of 12)
Reaction: Thiol-dependent hydrolysis of ester, thioester, amide, peptide and isopeptide bonds formed by the C-terminal Gly of ubiquitin (a 76-residue protein attached to proteins as an intracellular targeting signal)
Natural substrates and products in Mus musculus: isozyme L1 associates and colocalizes with monoubiquitin and elongates ubiquitin half-life, null mutants show a reduced monoubiquitin level in neurons, while overexpression causes an increase in monoubiquitin level, mechanism [Osaka 2003]; affects ubiquitin degradation and alters its metabolism. UCH-L1-mediated increases in ubiquitin levels are a function of UCH L1 affinity for ubiquitin rather than hydrolase activity. The enzyme insures ubiquitin stability within neurons [Osaka 2003]; the enzyme plays a role in neural cell apoptosis induced by ischemic retinal injury, e.g. in mice with gracile axonal dystrophy, overview [Harada 2004]; the closely related isozymes UCH-L1 and UCH-L3 function as reciprocal modulators of germ cell apoptosis in cryptorchid testis [Kwon 2004a]; the enzyme is involved in spermatogenesis [Kwon 2004b]; the enzyme is essential for the early apoptotic wave of germinal cells and for sperm quality control during spermatogenesis [Kwon 2005]; UCHL1 is required for normal spermatogenesis and sperm quality control. UCHL1-dependent apoptosis is important in spermatogonial cell and sperm maturation [Kwon 2005]; UCH-L1 functions in sperm quality control during epididymal maturation [Kwon 2006]; Uchl3 is involved in working memory, and plays a role in learning, memory, and synaptic plasticity, uchl3-deficient mice are impaired in acquisition of hippocampus-dependent tasks requiring learning and remembering, but show wild-type long-term memory for context and cued fear conditioning, uchl3-/- mice exhibit wild-type synaptic transmission and plasticity in hippocampal area CA1, overview [Wood 2005]; ubiquitin C-terminal hydrolase L3 (Uchl3) is involved in working memory [Wood 2005]; UCH-L1 regulates the morphology of neural progenitor cells and modulates their differentiation, it mediates and enhances neurogenesis in the embryonic brain [Sakurai 2006]; ubiquitin hydrolase Uch-L1 rescues beta-amyloid-induced decreases in synaptic function and contextual memory [Gong 2006]; the enzyme may play a significant role in implantation and placental development, and differentiation of embryonic ectoderm [Sekiguchi 2003]; UCH-L1 may play an important role in neurodegeneration of amyloid lateral sclerosis [Poon 2005]; gracile axonal dystrophy is a syndrome that emanates from dysfunctional ubiquitin carboxyl-terminal hydrolase L-1 [Castegna 2004]; mice overexpressing EF1alpha promoter-driven UCH-L1 in the testis are sterile due to a block during spermatogenesis at an early stage of meiosis. Overexpression of UCH-L1 affects spermatogenesis during meiosis and, in particular, induces apoptosis in primary spermatocytes. UCH-L-1 plays a specific role in the process of mitotic proliferation and differentiation of spermatogonial stem cells during spermatogenesis [Wang 2006]
Natural substrates and products in Mus musculus: UCH-L1 expression levels show a time-dependent upregulation in mice ischemia-reperfusion injury condition. Germ cell apoptosis triggers downregulation of UCH-L1 at both mRNA and protein levels, thus, ubiquitination level is impaired. Eevidences of UCH-L1/ubiquitination signaling to the testis ischemia-reperfusion injury in vivo [Sun 2008a]; is overexpressed in alpha-tocopherol deficient mice [Vasu 2009]; CYLD negatively regulates RANK signaling by inhibiting TRAF6 ubiquitination and activation of downstream signaling events. CYLD interacts physically with the signaling adaptor p62 and thereby is recruited to TRAF6. CYLD is a crucial negative regulator of osteoclastogenesis and may be involved in the p62/TRAF6 signaling axis [Jin 2008]; mono-ubiquitin and ubiquitin dimers may regulate the enzymatic functions of UCH-L3, in vivo [Setsuie 2009]; UCH-L1 is a deubiquitinating enzyme, it binds to and stabilize mono-ubiquitin in neurons [Goto 2009]; UCH-L1 is a deubiquitinating enzyme, it binds to and stabilizes mono-ubiquitin in neurons [Goto 2009]; polyubiquitin + H2O -> ubiquitin (UCHL1/PGP 9.5, overview) [Day 2010]
Substrates and products in Mus musculus: ubiquitin-7-amido-4-methylcoumarin + H2O -> ubiquitin + 7-amino-4-methylcoumarin (recombinant wild-type isozyme L1) [Osaka 2003]; ubiquitinyl-7-amido-4-methylcoumarin + H2O -> ubiquitin + 7-amino-4-methylcoumarin [Osaka 2003]; the enzyme shows de-ubiquinating activity [Sakurai 2006]; ubiquitin-7-amido-4-methylcoumarin + H2O -> ubiquitin + 7-amino-4-methylcoumarin [Sakurai 2006, Gong 2006, Mermerian 2007]; Nedd-8 + H2O -> ? [Sano 2006]; ubiquitin + H2O -> ? [Sano 2006]; AT-3 carrying six consecutive glutamines undergoes fragmentation upon incubation at room temperature. Cys14 and His119 are involved in the autolytic activity [Mauri 2006]; polyubiquitin + H2O -> ubiquitin [Sun 2008a, Day 2010]; UCH-L3 does not function to hydrolyze free ubiquitin dimers [Setsuie 2009]; UCH-L3 is capable of cleaving Ub from the Ub chains in vitro, and UCH-L3 directly hydrolyses polyubiquitinated proteins. Wild-type, but not its hydrolase activity or ubiquitin binding activity deficient, UCH-L3 shows the ability to cleave ubiquitin from polyubiquitinated lysozyme in vitro, which is no substrate of UCH-L1 [Setsuie 2010]
Activators (+) in Mus musculus: DTT (required, hydrolase activity of UCH-L1 in vitro is decreased when reducing dithiothreitol is omitted from the reaction buffer) [Nagamine 2010]; UCH-L1 is easily affected by redox status [Nagamine 2010]
Inhibitors (-) in Mus musculus: ubiquitin (isozyme L1) [Osaka 2003]; amyloid beta (30% inhibition) [Gong 2006]; LDN-57444 (reversible, competitive, active site-directed isatin oxime, 70% inhibition with 0.005 mM) [Gong 2006]; 3-amino-2-(cyclohexylcarbonyl)-6-oxo-6,7-dihydrothieno[2,3-b]pyridine-5-carboxylic acid [Mermerian 2007]; 3-amino-2-keto-7Hthieno[2,3-b]pyridin-6-one derivative [Mermerian 2007]; 3-amino-2-[(2-methoxyphenyl)carbonyl]-6-oxo-6,7-dihydrothieno[2,3-b]pyridine-5-carboxylic acid [Mermerian 2007]; 3-amino-2-[(4-chlorophenyl)carbonyl]-6-oxo-6,7-dihydrothieno[2,3-b]pyridine-5-carboxylic acid [Mermerian 2007]; 3-amino-2-[(4-methylphenyl)carbonyl]-6-oxo-6,7-dihydrothieno[2,3-b]pyridine-5-carboxylic acid [Mermerian 2007]; 3-amino-2-[(4-tert-butylphenyl)carbonyl]-6-oxo-6,7-dihydrothieno[2,3-b]pyridine-5-carboxylic acid [Mermerian 2007]; 3-amino-2-[(naphthalen-1-yloxy)carbonyl]-6-oxo-6,7-dihydrothieno[2,3-b]pyridine-5-carboxylic acid [Mermerian 2007]; 3-amino-2-[(naphthalen-2-yloxy)carbonyl]-6-oxo-6,7-dihydrothieno[2,3-b]pyridine-5-carboxylic acid [Mermerian 2007]; 3-amino-6-oxo-2-[[4-(trifluoromethyl)phenyl]carbonyl]-6,7-dihydrothieno[2,3-b]pyridine-5-carboxylic acid [Mermerian 2007]; class of 3-amino-2-keto-7H-thieno[2,3-b]pyridin-6-one derivatives are moderately potent UCH-L1 inhibitors. Carboxylate at the 5-position and the 6-pyridinone ring are necessary for inhibitory activity. Inhibitory activity is dependent on the nature of the ketone substituent at the 2-position, with 4-Me-Ph and 2-naphthyl being best. Compounds are uncompetitive inhibitors of UCH-L1, binding only to the Michaelis-complex and not to free enzyme. Active compounds are selective for UCH-L1, exhibiting no inhibition of other cysteine hydrolases or cytotoxicity in serum starved N2A cells. Not inhibited by compound 9, 17, 19, 22, 24, 27, 28, 29, 30, 32 and 33 [Mermerian 2007]; treatment of hippocampal slices with a small-molecule inhibitor of UCH-L1 enzymatic activity produces a deficit in long term potentiation [Lansbury 2006]; oligomeric Abeta (treatment of hippocampal slices produces a deficit in long term potentiation. Effect can be reversed by coadministering a recombinant UCH-L1 protein) [Lansbury 2006]; EDTA, HgCl2 and p-chloro-mecuribenzoate do not inhibit fragmentation of AT-3 carrying six consecutive glutamines [Mauri 2006]; tosyl-L-phenylalanine chloromethyl ketone (inhibits fragmentation of AT-3 carrying six consecutive glutamines) [Mauri 2006]; 4,5,6,7-tetrachloroindan-1,3-dione (UCH-L3 inhibition reduces epithelial sodium channel currents, decreases apical membrane epithelial sodium channel expression and increases epithelial sodium channel ubiquitination at the apical surface) [Butterworth 2007]
Inhibitors (-) in Mus musculus: siRNA (knockdown of UCH-L3 leads to a decrease of epithelial sodium channel currents) [Butterworth 2007]; magnitude of induction of uchl1 is lower in asymptomatic, 8-month old, alpha-tocopherol transfer protein deficient mice and in 8-month old mice fed an alpha-tocopherol-depleted diet [Vasu 2009]; UCH-L1 is easily affected by redox status [Nagamine 2010]
Ki in Mus musculus: 0.0033 mM for ubiquitin (25°C) [Osaka 2003]; 0.0033 mM for ubiquitin (pH 7.5, 25°C, recombinant wild-type isozyme L1) [Osaka 2003]; 0.00074 mM for 3-amino-2-[(naphthalen-2-yloxy)carbonyl]-6-oxo-6,7-dihydrothieno[2,3-b]pyridine-5-carboxylic acid [Mermerian 2007]; 0.00091 mM for 3-amino-2-[(4-methylphenyl)carbonyl]-6-oxo-6,7-dihydrothieno[2,3-b]pyridine-5-carboxylic acid [Mermerian 2007]; 0.0012 mM for 3-amino-2-[(4-chlorophenyl)carbonyl]-6-oxo-6,7-dihydrothieno[2,3-b]pyridine-5-carboxylic acid [Mermerian 2007]; 0.0014 mM for 3-amino-2-[(4-tert-butylphenyl)carbonyl]-6-oxo-6,7-dihydrothieno[2,3-b]pyridine-5-carboxylic acid [Mermerian 2007]; 0.0015 mM for 3-amino-2-[(naphthalen-1-yloxy)carbonyl]-6-oxo-6,7-dihydrothieno[2,3-b]pyridine-5-carboxylic acid [Mermerian 2007]; 0.002 mM for 3-amino-2-(cyclohexylcarbonyl)-6-oxo-6,7-dihydrothieno[2,3-b]pyridine-5-carboxylic acid [Mermerian 2007]; 0.0028 mM for 3-amino-2-keto-7Hthieno[2,3-b]pyridin-6-one derivative [Mermerian 2007]; 0.0036 mM for 3-amino-6-oxo-2-[[4-(trifluoromethyl)phenyl]carbonyl]-6,7-dihydrothieno[2,3-b]pyridine-5-carboxylic acid [Mermerian 2007]; 0.0053 mM for 3-amino-2-[(2-methoxyphenyl)carbonyl]-6-oxo-6,7-dihydrothieno[2,3-b]pyridine-5-carboxylic acid [Mermerian 2007]
KM in Mus musculus: 0.00016 mM for ubiquitinyl-7-amido-4-methylcoumarin (25°C) [Osaka 2003]; 0.00016 mM for ubiquitin-7-amido-4-methylcoumarin (recombinant wild-type isozyme L1, pH 7.5, 25°C) [Osaka 2003]
kcat in Mus musculus: 0.02 s-1 for ubiquitinyl-7-amido-4-methylcoumarin (25°C) [Osaka 2003]; 0.02 s-1 for ubiquitin-7-amido-4-methylcoumarin (recombinant wild-type isozyme L1, pH 7.5, 25°C) [Osaka 2003]
Function in Mus musculus: physiological function (UCH-L1 mediates maintenance of the temporal integrity and persistence of cyclic AMP response element binding protein, CREB, phosphorylation in the brain) [Sakurai 2008]; malfunction (ubiquitination by UCH-L1 is involved in ischemia-reperfusion stress) [Sun 2008a]; physiological function (UCH-L1 plays an important role in maintaining the intracellular levels of the ubiquitin) [Sun 2008a]; metabolism (UCH-L1 in cell signaling, detailed overview) [Fang 2010]; physiological function (UCH-L1 is responsible for hydrolyzing carboxyl terminal esters and amides of ubiquitin. Additionally, it possesses ubiquitin ligase activity and functions as a mono-ubiquitin stabilizer, which is independent of enzymatic activity, and is also involved in the co-translational processing of pro-ubiquitin and ribosomal proteins translated as ubiquitin fusions. UCH-L3 is a kind of ubiquitin-protein hydrolase involved in the processing of both ubiquitin precursors and ubiquitinated substrates, generating free monomeric ubiquitin. UCH37, different from other UCH members, is responsible for the Ub isopeptidase activity in the 19S proteasome regulatory complex, overview. UCH-L3 shows deneddylating activity, the only target proteins for neddylation are cullins, which are involved in cell-cycle control, therefore UCH-L3 might function as a cell-cycle regulator) [Fang 2010]; ectopic expression of UCH-L3 promotes the phosphorylation of insulin/IGF-I receptor and adipocyte differentiation in fibroblasts, overview [Suzuki 2009]; physiological function (UCH-L3 promotes insulin signaling and adipogenesis) [Suzuki 2009]; physiological function (UCH-L1 is a deubiquitinating enzyme, it binds to and stabilize mono-ubiquitin in neurons) [Goto 2009]; physiological function (UCH-L1 is a deubiquitinating enzyme, it binds to and stabilizes mono-ubiquitin in neurons) [Goto 2009]; physiological function (UCH-L3 functions as a de-ubiquitinating enzyme in vivo. The polyubiquitinated protein accumulation in Uchl3-/- embryonic fibroblasts is attenuated by the exogenous expression of wild-type, but not hydrolase activity deficient UCH-L3) [Setsuie 2010]; malfunction (deficiency of UCH-L1 leads to vulnerability to lipid peroxidation both in vivo and in vitro) [Nagamine 2010]; malfunction (UCH L1 is expressed in a number of malignancies, it might be involved in oncogenic processes. UCH L1 suppression induces G0/G1 arrest and apoptosis) [Bheda 2009b]; membrane-associated farnesylated UCH-L1 promotes alpha-synuclein neurotoxicity, mechanism, overview [Liu 2009b]
Function in Mus musculus: malfunction (in the absence of UCH-L1, synaptic transmission at the neuromuscular junctions is markedly impaired. Loss of normal UCH-L1 activity may result in neurodegeneration in the peripheral nervous system) [Chen 2010]; physiological function (role of UCH-L1 in synaptic function in the brain, overview) [Chen 2010]; physiological function (UCHL1/PGP 9.5 is important in the ubiquitin system, detailed overview. UCHL1/PGP 9.5 might be involved in blocking polyspermy, particularly at the plasma membrane) [Day 2010]; malfunction (increased UCH-L1 protein, together with the corresponding changes of Jab1, is detected in morphologically abnormal oocytes of prepubertal ovaries) [Gu 2009]; physiological function (UCHL1 is a component of the ubiquitin system, and the UCH-L1-dependent apoptosis is important for spermatogenesis. UCH-L1 plays an important role, possibly in association with Jab1 and p27Kip1, in selective elimination of abnormal oocytes during mouse prepubertal development) [Gu 2009]; physiological function (high glucose increases the TGF-betaR1 protein expression via the PI3K-UCHL5 pathway in mesangial cells) [Ko 2013]; physiological function (UCHL5 is required for high glucose-induced reduction of TGFbetaR1 protein ubiquitination, p21WAF1 protein expression, cell hypertrophy and fibronectin protein expression) [Ko 2013]; malfunction (10-week-old K256E-ACTN4pod+/UCHL1-/- mice exhibit reduced albuminuria, glomerulosclerosis, foot process effacement, glomerular basement membrane thickening, glomerular and tubular cell apoptosis, and ameliorated renal pathology. Observations coincide with decreased polyubiquitinated protein levels and increased K256E-alpha-actinin-4 levels in K256E-ACTN4pod+/UCHL1-/-mice kidneys, suggesting impaired proteolysis of K256E-alpha-actinin-4) [Read 2014]; physiological function (isoform UCHL1 physically interacts with high affinity choline transporter CHT, which is a key protein regulating Ach re-synthesis. Reduction of UCHL1 by siRNA gene knockdown significantly increases polyubiquitinated CHT and decreased native CHT protein level, but does not affect CHT mRNA expression. Gene knockdown of UCHL1 significantly reduces cytosolic CHT but has no significant effect on membrane CHT level) [Hartnett 2014]; malfunction (gene knockdown of UCHL1 by siRNA results in a significant decrease in cell proliferation but marked acceleration of cell differentiation and myotube formation. UCHL1 gene knockdown upregulates myogenic factors myoD and Myogenin (MyoG)) [Gao 2017]
Function in Mus musculus: physiological function (UCHL1 may play a role in myogenesis by promoting myoblast proliferation and inhibiting differentiation) [Gao 2017]; malfunction (UCH-L1 dysfunction is implicated in neurodegenerative disease) [Bishop 2016]; physiological function (UCH-L1 is required for the maintenance of axonal integrity) [Bishop 2016]; malfunction (UCH-L1-deficient mice develop proteinuria, without gross changes in glomerular morphology. Tubular cells, endothelial cells, and podocytes show signs of stress with an accumulation of oxidative modified and polyubiquitinated proteins. Mechanistically, abnormal protein accumulation results from an altered proteasome abundance leading to decreased proteasomal activity. UCH-L1-deficient mice exhibit an exacerbated course of disease with increased tubulointerstitial and glomerular damage, acute renal failure, and death, the latter most likely a result of general neurologic impairment) [Radon 2018]; metabolism (the enzyme is required for regulated protein degradation through the ubiquitin proteasome system in kidney) [Radon 2018]; physiological function (major deubiquitinating enzyme of the nervous system and associated with the development of neurodegenerative diseases) [Radon 2018]; physiological function (the enzyme is required for regulated protein degradation in the kidney by controlling proteasome abundance) [Radon 2018]
Expression in Mus musculus: down-regulated (germ cell apoptosis after testicular torsion treatment triggers downregulation of UCH-L1 in testis at both mRNA and protein levels) [Sun 2008a]; up-regulated (treatment with LiCl induces UCH L1 expression in 3T3 cells, no induction by TCF-4, but synergistic effects of TCF-4 and LiCl, TCF4 binds to the endogenous uchl1 promoter) [Bheda 2009a]; down-regulated (enzyme downregulation by RNAi in C33A cells. UCH L1 suppression inhibits cell proliferation and migration and induces G0/G1 arrest and apoptosis) [Bheda 2009b]; up-regulated (camptothecin induces enzyme expression, also in RNAi silenced 293T and KR4 cells) [Bheda 2009b]; up-regulated (increased UCH-L1 protein, together with the corresponding changes of Jab1, is detected in morphologically abnormal oocytes of prepubertal ovaries) [Gu 2009]; up-regulated (high glucose increases UCHL5 protein expression) [Ko 2013]; down-regulated (UCHL1 protein level is continuously declined during cell differentiation) [Gao 2017]; up-regulated (UCHL1 is significantly upregulated in denervated skeletal muscle) [Gao 2017]
Localisation in Mus musculus: cytosol [Sakurai 2006]; soluble (Uch-L1 protein fused to the transduction domain of HIV-transactivator protein exclusively present in the soluble fraction of hippocampal homogenates) [Gong 2006]; cytoplasm (UCH-L3 concentrated in the cytoplasm of oocytes and developing embryos) [Sekiguchi 2006]; plasma membrane (UCH-L1 most abundant at the plasma membrane of oocytes in developing follicles and in developing embryos) [Sekiguchi 2006]; endosome [Butterworth 2007]; cytosol (UCH-L1 itself is a soluble protein and has no transmembrane domain, but UCH-L1 directly and specifically binds to phosphatidic acid thereby interacting with the menbrane) [Nagamine 2010]; plasma membrane (UCH-L1 itself is a soluble protein and has no transmembrane domain, but UCH-L1 directly and specifically binds to phosphatidic acid thereby interacting with the menbrane. Monoubiquitin can possibly regulate the interaction between UCH-L1 and phosphatidic acid since bound UCH-L1 is increased in the presence of monoubiquitin) [Nagamine 2010]; endoplasmic reticulum membrane (membrane associated form UCH-L1M, C-terminal farnesylation promotes the association of UCH-L1 with the membrane) [Liu 2009b]; membrane (membrane associated form UCH-L1M, C-terminal farnesylation promotes the association of UCH-L1 with cellular membranes, including the endoplasmic reticulum) [Liu 2009b]; UCH-L1 exists in a membrane-associated form, UCH-L1M, in addition to the commonly studied soluble form [Liu 2009b]; plasma membrane (the membrane-associated UCH-L1M form, C-terminal farnesylation promotes the association of UCH-L1 with the membrane) [Liu 2009b]; soluble (soluble UCH-L1 form, UCH-L1S) [Liu 2009b]; cytoplasm (major enzyme portion of UCHL1/PGP 9.5) [Day 2010]; membrane (minor enzyme portion of UCHL1/PGP 9.5, tightly bound) [Day 2010]; cytosol (only localization) [Hartnett 2014]
Source tissue in Mus musculus: brain (isozymes L1, specific for neuronal cells, testis and ovary, and L3) [Osaka 2003]; no isozyme L1 expression in embryonic fibroblasts [Osaka 2003]; isozyme L3 is universally expressed in all tissues [Osaka 2003]; neuron (the enzyme insures ubiquitin stability within neurons) [Osaka 2003]; ovary (isozyme L1, specific for neuronal cells, testis and ovary) [Osaka 2003]; testis (isozyme L1, specific for neuronal cells, testis and ovary) [Osaka 2003]; neuron (neuron-specific isozyme UCH-L1) [Harada 2004]; ovary [Harada 2004]; retina [Harada 2004, Pfeffer 2012]; testis [Harada 2004, Kwon 2004b, Kwon 2005, Sakurai 2008, Sun 2008a, Setsuie 2009]; germ cell [Kwon 2004a, Sun 2008a]; testis (cryptorchid and healthy) [Kwon 2004a]; testis (absence of UCH-L1 causes resistance to cryptorchid-induced testicular germ cell apoptosis. UCH-L1 and UXH-L3 have reciprocal functions, with respect to mediating injury after experimental cryptorchidism) [Kwon 2004a]; testis (absence of UCH-L3 promotes germ cell apoptosis after cryptorchid injury. UCH-L1 and UXH-L3 have reciprocal functions, with respect to mediating injury after experimental cryptorchidism) [Kwon 2004a]; expression pattern of UCH isozymes in Sertoli cells, spermatids, spermatocytes, and spermatogonia, overview [Kwon 2004b]; Sertoli cell (UCH-L1 protein) [Kwon 2004b]; Sertoli cell (UCH-L1 may act during mitotic proliferation of spermatogonial stem cells) [Kwon 2004b]; spermatid (UCH-L3 protein) [Kwon 2004b]; spermatid (UCH-L3 may function in the meiotic differentiation of spermatocytes into spermatids) [Kwon 2004b]; spermatocyte (UCH-L3 protein) [Kwon 2004b]; spermatocyte (UCH-L3 may function in the meiotic differentiation of spermatocytes into spermatids) [Kwon 2004b]; spermatogonium (UCH-L1 protein) [Kwon 2004b]; spermatogonium (UCH-L1 may act during mitotic proliferation of spermatogonial stem cells) [Kwon 2004b]; cauda epididymis [Kwon 2005]; germ cell (testicular) [Kwon 2005]; quantitative testicular expression analysis of UCHL1 [Kwon 2005]; spermatogonium [Kwon 2005, Wang 2006, Sun 2008a, Gu 2009]; spermatozoon [Kwon 2005, Kwon 2006]; spermatozoon (UCHL1 is expressed in defective spermatozoa but not in normal spermatozoa) [Kwon 2005]; caput epididymis (high expression of UCH-L1) [Kwon 2006]; caput epididymis (high expression level of UCH-L1 in caput epididymis) [Kwon 2006]; cauda epididymis (high expression of UCH-L3) [Kwon 2006]; cauda epididymis (high expression level of UCH-L3 in caudate epididymis) [Kwon 2006]

Enzyme: EC 3.4.19.12: ubiquitinyl hydrolase 1.
Protein in Mus musculus: Uchl1 (Q9R0P9) (isozymes L1 and L3) [Osaka 2003]; neuron-specific isozyme UCH-L1, mice with gracile axonal dystrophy [Harada 2004]; Uchl1 (Q9R0P9) (genes uchl1 and uchl3, C57BL/6J and gad, i.e. gracile axonal dystrophy, mice) [Kwon 2004a]; isiA (P15347), Uchl1 (Q9R0P9) (wild-type and gad, i.e. gracile axonal dystrophy, mice, isozymes UCH-L1, UCH-L3, UCH-L4, and UCH-L5) [Kwon 2004b]; Uchl1 (Q9R0P9) (CBA and RFM mice) [Kwon 2005]; Uchl1 (Q9R0P9) (male gracile axonal dystrophy, gad, mice lacking UCH-L1, and male uchl3 knockout mice, two isozymes UCH-L1 and UCH-L3 encoded by genes uchl1 and uchl3) [Kwon 2006]; Uchl3 (Q9JKB1) (gene uchl3) [Wood 2005]; Uchl1 (Q9R0P9) (wild-type C57BL/6 and mutant gad, i.e. gracile axonal dystrophy, mice) [Sakurai 2006]; Uchl1 (Q9R0P9) [Dong 2005, Sekiguchi 2003, Castegna 2004, Wang 2006, Sun 2008a, Vasu 2009, Hartnett 2014, Gao 2017, Bishop 2016, Radon 2018]; Uchl1 (Q9R0P9) (C57/BL6 mice or APP/PS1 mice) [Gong 2006]; Uchl1 (Q9R0P9) (G93A-SOD1 transgenic mice) [Poon 2005]; studied in [Sano 2006, Mermerian 2007, Lansbury 2006, Bifsha 2007, Butterworth 2007, Fang 2010, Suzuki 2009, Goto 2009, Setsuie 2010, Liu 2009b, Chen 2010, Day 2010, Ko 2013, Read 2014]; BDF1, gad (CBA/RFM) and Uchl3 knockout (C57BL/6J) female and male mice [Sekiguchi 2006]; C57BL/6J mice [Sakurai 2008, Nagamine 2010]; Atxn3 (Q9CVD2) [Mauri 2006]; Uchl1 (Q9R0P9) (wild-type and PIMT knock-out mice) [Vigneswara 2006]; DBA/2 mice [Fujino 2006]; Cyld (Q80TQ2) [Jin 2008]; Usp19 (Q3UJD6) [Lu 2009]; Uchl3 (Q9JKB1), Uchl1 (Q9R0P9) [Setsuie 2009]; gene uch-L1 [Pfeffer 2012]; swiss mice [Bheda 2009a]; gene uch l1 [Bheda 2009b]; ICR mice [Gu 2009]

References:
[Osaka 2003] Osaka, H.; Wang, Y.L.; Takada, K.; Takizawa, S.; Setsuie, R.; Li, H.; Sato, Y.; Nishikawa, K.; Sun, Y.J.; Sakurai, M.; Harada, T.; Hara, Y.; Kimura, I.; Chiba, S.; Namikawa, K.; Kiyama, H.; Noda, M.; Aoki, S.; Wada, K. Ubiquitin carboxy-terminal hydrolase L1 binds to and stabilizes monoubiquitin in neuron (2003), Hum. Mol. Genet., 12, 1945-1958.
[Harada 2004] Harada, T.; Harada, C.; Wang, Y.L.; Osaka, H.; Amanai, K.; Tanaka, K.; Takizawa, S.; Setsuie, R.; Sakurai, M.; Sato, Y.; Noda, M.; Wada, K. Role of ubiquitin carboxy terminal hydrolase-L1 in neural cell apoptosis induced by ischemic retinal injury in vivo (2004), Am. J. Pathol., 164, 59-64.
[Kwon 2004a] Kwon, J.; Wang, Y.L.; Setsuie, R.; Sekiguchi, S.; Sato, Y.; Sakurai, M.; Noda, M.; Aoki, S.; Yoshikawa, Y.; Wada, K. Two closely related ubiquitin C-terminal hydrolase isozymes function as reciprocal modulators of germ cell apoptosis in cryptorchid testis (2004), Am. J. Pathol., 165, 1367-1374.
[Kwon 2004b] Kwon, J.; Wang, Y.L.; Setsuie, R.; Sekiguchi, S.; Sakurai, M.; Sato, Y.; Lee, W.W.; Ishii, Y.; Kyuwa, S.; Noda, M.; Wada, K.; Yoshikawa, Y. Developmental regulation of ubiquitin C-terminal hydrolase isozyme expression during spermatogenesis in mice (2004), Biol. Reprod., 71, 515-521.
[Kwon 2005] Kwon, J.; Mochida, K.; Wang, Y.L.; Sekiguchi, S.; Sankai, T.; Aoki, S.; Ogura, A.; Yoshikawa, Y.; Wada, K. Ubiquitin C-terminal hydrolase L-1 is essential for the early apoptotic wave of germinal cells and for sperm quality control during spermatogenesis (2005), Biol. Reprod., 73, 29-35.
[Kwon 2006] Kwon, J.; Sekiguchi, S.; Wang, Y.L.; Setsuie, R.; Yoshikawa, Y.; Wada, K. The region-specific functions of two ubiquitin C-terminal hydrolase isozymes along the epididymis (2006), Exp. Anim., 55, 35-43.
[Wood 2005] Wood, M.A.; Kaplan, M.P.; Brensinger, C.M.; Guo, W.; Abel, T. Ubiquitin C-terminal hydrolase L3 (Uchl3) is involved in working memory (2005), Hippocampus, 15, 610-621.
[Sakurai 2006] Sakurai, M.; Ayukawa, K.; Setsuie, R.; Nishikawa, K.; Hara, Y.; Ohashi, H.; Nishimoto, M.; Abe, T.; Kudo, Y.; Sekiguchi, M.; Sato, Y.; Aoki, S.; Noda, M.; Wada, K. Ubiquitin C-terminal hydrolase L1 regulates the morphology of neural progenitor cells and modulates their differentiation (2006), J. Cell Sci., 119, 162-171.
[Dong 2005] Dong, X.; Yagita, K.; Zhang, J.; Okamura, H. Expression of ubiquitin-related enzymes in the suprachiasmatic nucleus with special reference to ubiquitin carboxy-terminal hydrolase UchL1 (2005), Biomed. Res., 26, 43-49.
[Gong 2006] Gong, B.; Cao, Z.; Zheng, P.; Vitolo, O.V.; Liu, S.; Staniszewski, A.; Moolman, D.; Zhang, H.; Shelanski, M.; Arancio, O. Ubiquitin hydrolase Uch-L1 rescues beta-amyloid-induced decreases in synaptic function and contextual memory (2006), Cell, 126, 775-788.
[Sekiguchi 2003] Sekiguchi, S.; Yoshikawa, Y.; Tanaka, S.; Kwon, J.; Ishii, Y.; Kyuwa, S.; Wada, K.; Nakamura, S.; Takahashi, K. Immunohistochemical analysis of protein gene product 9.5, a ubiquitin carboxyl-terminal hydrolase, during placental and embryonic development in the mouse (2003), Exp. Anim., 52, 365-369.
[Poon 2005] Poon, H.F.; Hensley, K.; Thongboonkerd, V.; Merchant, M.L.; Lynn, B.C.; Pierce, W.M.; Klein, J.B.; Calabrese, V.; Butterfield, D.A. Redox proteomics analysis of oxidatively modified proteins in G93A-SOD1 transgenic mice--a model of familial amyotrophic lateral sclerosis (2005), Free Radic. Biol. Med., 39, 453-462.
[Castegna 2004] Castegna, A.; Thongboonkerd, V.; Klein, J.; Lynn, B.C.; Wang, Y.L.; Osaka, H.; Wada, K.; Butterfield, D.A. Proteomic analysis of brain proteins in the gracile axonal dystrophy (gad) mouse, a syndrome that emanates from dysfunctional ubiquitin carboxyl-terminal hydrolase L-1, reveals oxidation of key proteins (2004), J. Neurochem., 88, 1540-1546.
[Wang 2006] Wang, Y.L.; Liu, W.; Sun, Y.J.; Kwon, J.; Setsuie, R.; Osaka, H.; Noda, M.; Aoki, S.; Yoshikawa, Y.; Wada, K. Overexpression of ubiquitin carboxyl-terminal hydrolase L1 arrests spermatogenesis in transgenic mice (2006), Mol. Reprod. Dev., 73, 40-49.
[Sano 2006] Sano, Y.; Furuta, A.; Setsuie, R.; Kikuchi, H.; Wang, Y.L.; Sakurai, M.; Kwon, J.; Noda, M.; Wada, K. Photoreceptor cell apoptosis in the retinal degeneration of Uchl3-deficient mice (2006), Am. J. Pathol., 169, 132-141.
[Sekiguchi 2006] Sekiguchi, S.; Kwon, J.; Yoshida, E.; Hamasaki, H.; Ichinose, S.; Hideshima, M.; Kuraoka, M.; Takahashi, A.; Ishii, Y.; Kyuwa, S.; Wada, K.; Yoshikawa, Y. Localization of ubiquitin C-terminal hydrolase L1 in mouse ova and its function in the plasma membrane to block polyspermy (2006), Am. J. Pathol., 169, 1722-1729.
[Mermerian 2007] Mermerian, A.H.; Case, A.; Stein, R.L.; Cuny, G.D. Structure-activity relationship, kinetic mechanism, and selectivity for a new class of ubiquitin C-terminal hydrolase-L1 (UCH-L1) inhibitors (2007), Bioorg. Med. Chem. Lett., 17, 3729-3732.
[Lansbury 2006] Lansbury, P.T. Improving synaptic function in a mouse model of AD (2006), Cell, 126, 655-657.
[Bifsha 2007] Bifsha, P.; Landry, K.; Ashmarina, L.; Durand, S.; Seyrantepe, V.; Trudel, S.; Quiniou, C.; Chemtob, S.; Xu, Y.; Gravel, R.A.; Sladek, R.; Pshezhetsky, A.V. Altered gene expression in cells from patients with lysosomal storage disorders suggests impairment of the ubiquitin pathway (2007), Cell Death Differ., 14, 511-523.
[Sakurai 2008] Sakurai, M.; Sekiguchi, M.; Zushida, K.; Yamada, K.; Nagamine, S.; Kabuta, T.; Wada, K. Reduction in memory in passive avoidance learning, exploratory behaviour and synaptic plasticity in mice with a spontaneous deletion in the ubiquitin C-terminal hydrolase L1 gene (2008), Eur. J. Neurosci., 27, 691-701.
[Mauri 2006] Mauri, P.L.; Riva, M.; Ambu, D.; De Palma, A.; Secundo, F.; Benazzi, L.; Valtorta, M.; Tortora, P.; Fusi, P. Ataxin-3 is subject to autolytic cleavage (2006), FEBS J., 273, 4277-4286.
[Vigneswara 2006] Vigneswara, V.; Lowenson, J.D.; Powell, C.D.; Thakur, M.; Bailey, K.; Clarke, S.; Ray, D.E.; Carter, W.G. Proteomic identification of novel substrates of a protein isoaspartyl methyltransferase repair enzyme (2006), J. Biol. Chem., 281, 32619-32629.
[Butterworth 2007] Butterworth, M.B.; Edinger, R.S.; Ovaa, H.; Burg, D.; Johnson, J.P.; Frizzell, R.A. The deubiquitinating enzyme UCH-L3 regulates the apical membrane recycling of the epithelial sodium channel (2007), J. Biol. Chem., 282, 37885-37893.
[Fujino 2006] Fujino, R.S.; Ishikawa, Y.; Tanaka, K.; Kanatsu-Shinohara, M.; Tamura, K.; Kogo, H.; Shinohara, T.; Hara, T. Capillary morphogenesis gene (CMG)-1 is among the genes differentially expressed in mouse male germ line stem cells and embryonic stem cells (2006), Mol. Reprod. Dev., 73, 955-966.
[Sun 2008a] Sun, J.; Ying, M.; Li, H.; Shang, X.; He, Y.; Chen, K.; Cheng, H.; Zhou, R. Role of UCH-L1/ubiquitin in acute testicular ischemia-reperfusion injury (2008), Biochem. Biophys. Res. Commun., 366, 539-544.
[Vasu 2009] Vasu, V.T.; Ott, S.; Hobson, B.; Rashidi, V.; Oommen, S.; Cross, C.E.; Gohil, K. Sarcolipin and ubiquitin carboxy-terminal hydrolase 1 mRNAs are over-expressed in skeletal muscles of alpha-tocopherol deficient mice (2009), Free Radic. Res., 43, 106-116.
[Jin 2008] Jin, W.; Chang, M.; Paul, E.M.; Babu, G.; Lee, A.J.; Reiley, W.; Wright, A.; Zhang, M.; You, J.; Sun, S.C. Deubiquitinating enzyme CYLD negatively regulates RANK signaling and osteoclastogenesis in mice (2008), J. Clin. Invest., 118, 1858-1866.
[Lu 2009] Lu, Y.; Adegoke, O.A.; Nepveu, A.; Nakayama, K.I.; Bedard, N.; Cheng, D.; Peng, J.; Wing, S.S. USP19 deubiquitinating enzyme supports cell proliferation by stabilizing KPC1, a ubiquitin ligase for p27Kip1 (2009), Mol. Cell. Biol., 29, 547-558.
[Setsuie 2009] Setsuie, R.; Sakurai, M.; Sakaguchi, Y.; Wada, K. Ubiquitin dimers control the hydrolase activity of UCH-L3 (2009), Neurochem. Int., 54, 314-321.
[Fang 2010] Fang, Y.; Fu, D.; Shen, X.Z. The potential role of ubiquitin C-terminal hydrolases in oncogenesis (2010), Biochim. Biophys. Acta, 1806, 1-6.
[Suzuki 2009] Suzuki, M.; Setsuie, R.; Wada, K. Ubiquitin carboxyl-terminal hydrolase l3 promotes insulin signaling and adipogenesis (2009), Endocrinology, 150, 5230-5239.
[Pfeffer 2012] Pfeffer, M.; Plenzig, S.; Gispert, S.; Wada, K.; Korf, H.W.; Von Gall, C. Disturbed sleep/wake rhythms and neuronal cell loss in lateral hypothalamus and retina of mice with a spontaneous deletion in the ubiquitin carboxyl-terminal hydrolase L1 gene (2012), Neurobiol. Aging, 33, 393-403.
[Goto 2009] Goto, A.; Wang, Y.L.; Kabuta, T.; Setsuie, R.; Osaka, H.; Sawa, A.; Ishiura, S.; Wada, K. Proteomic and histochemical analysis of proteins involved in the dying-back-type of axonal degeneration in the gracile axonal dystrophy (gad) mouse (2009), Neurochem. Int., 54, 330-338.
[Setsuie 2010] Setsuie, R.; Suzuki, M.; Tsuchiya, Y.; Wada, K. Skeletal muscles of Uchl3 knockout mice show polyubiquitinated protein accumulation and stress responses (2010), Neurochem. Int., 56, 911-918.
[Nagamine 2010] Nagamine, S.; Kabuta, T.; Furuta, A.; Yamamoto, K.; Takahashi, A.; Wada, K. Deficiency of ubiquitin carboxy-terminal hydrolase-L1 (UCH-L1) leads to vulnerability to lipid peroxidation (2010), Neurochem. Int., 57, 102-110.
[Bheda 2009a] Bheda, A.; Yue, W.; Gullapalli, A.; Whitehurst, C.; Liu, R.; Pagano, J.S.; Shackelford, J. Positive reciprocal regulation of ubiquitin C-terminal hydrolase L1 and beta-catenin/TCF signaling (2009), PLoS ONE, 4, e5955.
[Bheda 2009b] Bheda, A.; Shackelford, J.; Pagano, J.S. Expression and functional studies of ubiquitin C-terminal hydrolase L1 regulated genes (2009), PLoS ONE, 4, e6764.
[Liu 2009b] Liu, Z.; Meray, R.K.; Grammatopoulos, T.N.; Fredenburg, R.A.; Cookson, M.R.; Liu, Y.; Logan, T.; Lansbury, P.T. Membrane-associated farnesylated UCH-L1 promotes alpha-synuclein neurotoxicity and is a therapeutic target for Parkinsons disease (2009), Proc. Natl. Acad. Sci. USA, 106, 4635-4640.
[Chen 2010] Chen, F.; Sugiura, Y.; Myers, K.G.; Liu, Y.; Lin, W. Ubiquitin carboxyl-terminal hydrolase L1 is required for maintaining the structure and function of the neuromuscular junction (2010), Proc. Natl. Acad. Sci. USA, 107, 1636-1641.
[Day 2010] Day, I.N.; Thompson, R.J. UCHL1 (PGP 9.5): neuronal biomarker and ubiquitin system protein (2010), Prog. Neurobiol., 90, 327-362.
[Gu 2009] Gu, Y.Q.; Chen, Q.J.; Gu, Z.; Shi, Y.; Yao, Y.W.; Wang, J.; Sun, Z.G.; Tso, J.K. Ubiquitin carboxyl-terminal hydrolase L1 contributes to the oocyte selective elimination in prepubertal mouse ovaries (2009), Sheng Li Xue Bao, 61, 175-184.
[Ko 2013] Ko, Y.M.; Chang, C.Y.; Chiou, S.J.; Hsu, F.J.; Huang, J.S.; Yang, Y.L.; Guh, J.Y.; Chuang, L.Y. Ubiquitin C-terminal hydrolase-L5 is required for high glucose-induced transforming growth factor-beta receptor I expression and hypertrophy in mesangial cells (2013), Arch. Biochem. Biophys., 535, 177-186.
[Read 2014] Read, N.C.; Gutsol, A.; Holterman, C.E.; Carter, A.; Coulombe, J.; Gray, D.A.; Kennedy, C.R. Ubiquitin C-terminal hydrolase L1 deletion ameliorates glomerular injury in mice with ACTN4-associated focal segmental glomerulosclerosis (2014), Biochim. Biophys. Acta, 1842, 1028-1040.
[Hartnett 2014] Hartnett, S.; Zhang, F.; Abitz, A.; Li, Y. Ubiquitin C-terminal hydrolase L1 interacts with choline transporter in cholinergic cells (2014), Neurosci. Lett., 564, 115-119.
[Gao 2017] Gao, H.; Hartnett, S.; Li, Y. Ubiquitin C-terminal hydrolase L1 regulates myoblast proliferation and differentiation (2017), Biochem. Biophys. Res. Commun., 492, 96-102 .
[Bishop 2016] Bishop, P.; Rocca, D.; Henley, J.M. Ubiquitin C-terminal hydrolase L1 (UCH-L1) structure, distribution and roles in brain function and dysfunction (2016), Biochem. J., 473, 2453-2462 .
[Radon 2018] Radon, V.; Czesla, M.; Reichelt, J.; Fehlert, J.; Hammel, A.; Rosendahl, A.; Knop, J.H.; Wiech, T.; Wenzel, U.O.; Sachs, M.; Reinicke, A.T.; Stahl, R.A.K.; Meyer-Schwesinger, C. Ubiquitin C-terminal hydrolase L1 is required for regulated protein degradation through the ubiquitin proteasome system in kidney (2018), Kidney Int., 93, 110-127 .